Organism: Homo sapiens
Category: Metabolite Pathway / Drug Action

Compounds and other labels in the diagram:
Ethinamate

Pathway: Ethinamate Drug Metabolism Action Pathway (SMP0143460)